SynGO synapse annotation of Septin5
Organism: Mus musculus
Type: Gene Ontology causal activity model
Rationale: Fig2 shows that in the developing calyx synapse of Septin 5 null mice there are more vesicles associated with the active zone (Fig2 E, G, H & I) at the age of P8-9. This difference is gone in mature calyx synapses at P16-18 (Fig2 F-I). This phenotype is mirrored by an enhanced evoked response, larger RRP and less synaptic decay in immature calyx synapses of Septin 5 null animals (Fig3). The lack of phenotype in neurosecretion in adult animals is also reported in hippocampus (see additional ref 11739749).. Experimental description: M&M" "Brainstem slices were prepared from P8-P19 mice of wild-type and Sept5 knockout genotype (CD1 strain)."
Gene products: Septin5

Annotated activities:
1. activity of Septin5 [PMID 20624595]
   part of: obsolete regulation of synaptic vesicle docking (occurs in calyx of Held) [PMID 20624595]